Pathway figure: Targeting the androgen receptor pathway
Paper: The future of androgen receptor targeting in prostate cancer: third-generation inhibitors and beyond. Alice Bernard-Tessier, et al. Ther Adv Med Oncol. 2025;17(NA). PMC12480808, F2
Candidate Homo sapiens genes, from OCR of the figure and alias matching: AR, CYP11A1, CYP17A1

Caption: Targeting the androgen receptor pathway.Source: Created in BioRender. Bernard.31
